Reaction: Glutamyl-Isoleucyl-Lysine [side 1] = Glutamyl-Isoleucyl-Lysine [side 2]
Mass and charge balanced. Transport between compartments.
Compounds:
- Glutamyl-Isoleucyl-Lysine (MNXM744716; biggM:gluilelys), C17H32N4O6, charge 0, SMILES CCC(C)[C@H](NC(=O)[C@H](N)CCC(=O)[O-])C(=O)N[C@H](CCCC[NH3+])C(=O)O

The same reaction in each source database:
- BiGG: Glutamyl-Isoleucyl-Lysine [model boundary] = Glutamyl-Isoleucyl-Lysine [extracellular]

Names: Exchange of GluIleLys

Source identifiers: BiGG EX_gluilelys_e
MetaNetX MNXR156779
